ubiquinol-6 biosynthesis from 4-aminobenzoate (yeast)

Organisms with evidence: Saccharomyces cerevisiae
Source: MetaCyc

Identifier: PWY-7230
Pathway class: Ubiquinol Biosynthesis
Part of: superpathway of ubiquinol-6 biosynthesis (late decarboxylation)
Linked pathways: all-trans-hexaprenyl diphosphate -> hexaprenyl diphosphate biosynthesis; 4-aminobenzoate -> 4-aminobenzoate biosynthesis I
Expected taxonomic range: Fungi

Reactions in order:
1. all-trans-hexaprenyl diphosphate + 4-aminobenzoate => 3-all trans-hexaprenyl-4-aminobenzoate + diphosphate (EC 2.5.1.39; RXN-14291)
   enzyme: 4-aminobenzoate:hexaprenyl-diphosphate hexaprenyltransferase [Saccharomyces cerevisiae], encoded by COQ2 (YNR041C); located in mitochondrial inner membrane
2. 3-all trans-hexaprenyl-4-aminobenzoate + 2 reduced ferredoxin [iron-sulfur] cluster + oxygen + 2 H+ => 3-all trans-hexaprenyl-4-amino-5-hydroxybenzoate + 2 oxidized ferredoxin [iron-sulfur] cluster + H2O (EC 1.14.15.M57; RXN-14292)
   enzyme: 3-hexaprenyl-4-aminobenzoate monooxygenase [Saccharomyces cerevisiae], encoded by COQ6 (YGR255C); located in mitochondrial lumen
3. 3-all trans-hexaprenyl-4-amino-5-hydroxybenzoate + oxygen + 4 reduced ferredoxin [iron-sulfur] cluster + 5 H+ => 3-all trans-hexaprenyl-4,5-dihydroxybenzoate + 4 oxidized ferredoxin [iron-sulfur] cluster + H2O + ammonium (EC 1.14.15.M57; RXN-20171)
   enzyme: 3-all trans-hexaprenyl-4-amino-5-hydroxybenzoate deaminase/hydroxylase [Saccharomyces cerevisiae], encoded by COQ6 (YGR255C); located in mitochondrial lumen
4. S-adenosyl-L-methionine + 3-all trans-hexaprenyl-4,5-dihydroxybenzoate => 3-all trans-hexaprenyl-4-hydroxy-5-methoxybenzoate + S-adenosyl-L-homocysteine + H+ (EC 2.1.1.114; RXN-20172)
   enzyme: 3-hexaprenyl-4,5-dihydroxybenzoate O-methyltransferase [Saccharomyces cerevisiae], encoded by COQ3 (YOL096C); located in mitochondrial inner membrane
   enzyme: 3-all trans-hexaprenyl-4,5-dihydroxybenzoate O-methyltransferase [Saccharomyces cerevisiae], encoded by COQ3 (YOL096C); located in mitochondrial inner membrane
5. H+ + 3-all trans-hexaprenyl-4-hydroxy-5-methoxybenzoate => 2-all trans-hexaprenyl-6-methoxyphenol + CO2 (EC 4.1.1.-; RXN3O-73)
   no enzyme is linked to this step in the database
6. 2-all trans-hexaprenyl-6-methoxyphenol + oxygen + NADPH + H+ => 2-all trans-hexaprenyl-6-methoxyhydroquinone + H2O + NADP+ (EC 1.14.13.-; RXN3O-12)
   no enzyme is linked to this step in the database
7. S-adenosyl-L-methionine + 2-all trans-hexaprenyl-6-methoxyhydroquinone => H+ + 2-all-trans-hexaprenyl-6-methoxy-3-methyl-1,4-benzoquinol + S-adenosyl-L-homocysteine (EC 2.1.1.201; RXN3O-54)
   enzyme: 2-hexaprenyl-6-methoxy-1,4-benzoquinol C-methyltransferase [Saccharomyces cerevisiae], encoded by COQ5 (YML110C)
8. 2-all-trans-hexaprenyl-6-methoxy-3-methyl-1,4-benzoquinol + oxygen + a reduced unknown electron carrier => 3-demethylubiquinol-6 + H2O + an oxidized unknown electron carrier (EC 1.14.99.60; RXN3O-75)
   enzyme: 5-demethoxyubiquinol hydroxylase [Saccharomyces cerevisiae], encoded by COQ7 (YOR125C)
9. S-adenosyl-L-methionine + 3-demethylubiquinol-6 => H+ + ubiquinol-6 + S-adenosyl-L-homocysteine (EC 2.1.1.64; RXN3O-102)
   enzyme: 2-hexaprenyl-3-methyl-5-hydroxy-6-methoxy-1,4-benzoquinol O-methyltransferase [Saccharomyces cerevisiae], encoded by COQ3 (YOL096C); located in mitochondrial inner membrane

Genes (5): COQ2, COQ6, COQ3, COQ5, COQ7
